Organism: Homo sapiens
Source: PhosphoSitePlus regulatory sites

Modified sites with a known effect (12):
- K264 ubiquitylation: DMEHKTLkITDFGLA | domain PK_Tyr_Ser-Thr | function: protein degradation | PMID 25204656
- T277 phosphorylation: LAREWHKtTQMSAAG | domain PK_Tyr_Ser-Thr | function: molecular association, regulation; enzymatic activity, induced | process: cell differentiation, induced | protein binding: GEFT (induced) | PMID 11053428; 18851832; 21965325
- S281 phosphorylation: WHKTTQMsAAGTYAW | domain PK_Tyr_Ser-Thr | function: molecular association, regulation; enzymatic activity, induced | process: cell differentiation, induced | protein binding: GEFT (induced) | PMID 11053428; 18851832; 21965325
- T477 phosphorylation: HVRRRRGtFKRSKLR | function: protein degradation; molecular association, regulation; ubiquitination; intracellular localization | process: carcinogenesis, inhibited; apoptosis, inhibited | protein binding: 14-3-3 zeta (induced) | PMID 25204656; 33875576
- S548 phosphorylation: GQAWGRQsPRRLEDS | function: enzymatic activity, inhibited; phosphorylation | process: cell cycle regulation; carcinogenesis, inhibited; cell growth, inhibited | note: inhibits JNK and SEK1 phosphorylation | PMID 35843311
- S674 phosphorylation: PGRERGEsPTTPPTP | function: activity, inhibited | process: carcinogenesis, induced; apoptosis, inhibited | PMID 12458207; 26152725
- S705 phosphorylation: FSLKTPDsPPTPAPL | function: molecular association, regulation | protein binding: BRAF (disrupted) | note: oxidative stress-induced invasion of colon cancer cells; promotes MLK3-dependent B-Raf and ERK1/2 activation | PMID 29084209
- T738 phosphorylation: EEEPRGGtVSPPPGT | function: phosphorylation; enzymatic activity, induced | process: carcinogenesis, induced; cell motility, induced; cell growth, induced; apoptosis, inhibited | note: induces c-Jun phosphorylation | PMID 34511598
- S758 phosphorylation: GTPGTPRsPPLGLIS | function: molecular association, regulation | protein binding: BRAF (disrupted) | note: oxidative stress-induced invasion of colon cancer cells; promotes MLK3-dependent B-Raf and ERK1/2 activation | PMID 29084209
- S770 phosphorylation: LISRPRPsPLRSRID | function: phosphorylation; enzymatic activity, induced | process: cell cycle regulation; carcinogenesis, induced; cell growth, induced | PMID 35843311
- S789 phosphorylation: VSAGPRPsPLPSPQP | function: enzymatic activity, induced | process: apoptosis, induced | note: induces activation of itself and JNK | PMID 17711861
- S793 phosphorylation: PRPSPLPsPQPAPRR | function: enzymatic activity, induced | process: apoptosis, induced | note: induces activation of itself and JNK | PMID 17711861

Protein: MAP3K11 (mitogen-activated protein kinase kinase kinase 11)
Protein type: EC 2.7.11.25; KINASE; Kinase, protein; Protein kinase, Ser/Thr (non-receptor); Protein kinase, TKL
UniProt: Q16584
